Regulon: LiuR regulon
Species: Reinekea sp. MED297
Database: RegPrecise 3
Biological process: Branched-chain amino acid degradation
Regulator family: MerR
Regulator locus tag: MED297_07471
Regulog: LiuR - Oceanospirillales/Alteromonadales
Regulator type: Transcription factor
Regulation mode: repressor
Size: 7 genes in 3 operons
Method: comparative genomics reconstruction; positions are relative to the first gene's start codon

Regulated operons:
- mmgB. Sites: GTTGACGTTAACGTAAAC at -85 (score 6.2); GTTAACGTAAACGAAAAC at -79 (score 5.2). Genes: mmgB (MED297_07476): 3-hydroxybutyryl-CoA dehydrogenase (EC 1.1.1.157).
- liuA-mmgC-liuB-liuC-liuD. Sites: GTTGACGTTTACGTCAAC at -66 (score 5.7); GTTTACGTCAACGTCACT at -60 (score 4.9). Genes: liuA (MED297_19182): Isovaleryl-CoA dehydrogenase (EC 1.3.99.10); Acyl-CoA dehydrogenase, short-chain specific (EC 1.3.99.2); mmgC (MED297_19177): Acyl-CoA dehydrogenase, short-chain specific (EC 1.3.99.2); liuB (MED297_19172): Methylcrotonyl-CoA carboxylase carboxyl transferase subunit (EC 6.4.1.4); liuC (MED297_19167): Methylglutaconyl-CoA hydratase (EC 4.2.1.18); liuD (MED297_19157): Methylcrotonyl-CoA carboxylase biotin-containing subunit (EC 6.4.1.4).
- liuR. Sites: GTTTTCGTTTACGTTAAC at -105 (score 5.2); GTTTACGTTAACGTCAAC at -99 (score 6.2). Genes: liuR (MED297_07471): Predicted transcriptional regulator LiuR of leucine degradation pathway, MerR family.
